# Glucosyl-limonin
KEGG compound C06740
Also called: Limonin 17-O-beta-D-glucoside

## Properties
* Formula: C32H42O14
* Exact mass: 650.2575
* Mol weight: 650.67

## Reactions
* UDP-glucose + Limonin <=> Glucosyl-limonin + UDP (R05325, EC 2.4.1.210)
* Limonoate A-ring-lactone + UDP-glucose <=> Glucosyl-limonin + UDP (R08859, EC 2.4.1.210)

## Classification
* Phytochemical compounds > Terpenoids > Triterpenoids (C30) > Limonoids

## Cross-references
* PubChem: 8962
* NIKKAJI: J2.764.053B
